Reaction: Dynorphin A (1-11) + H2O <-> Leu-enkephalin-Arg + Unknown (SABIO-RK)

Saccharomyces cerevisiae: yapsin 1 (EC 3.4.23.41).
  - Dynorphin A (1-11) + H2O => Leu-enkephalin-Arg + Unknown; rate law Michaelis-Menten; recombinant; pH 4, 37 °C; kcat/Km(Dynorphin A (1-11)) 3.6e+05 M^-1 s^-1, Vmax 1.975e-12 ± 7.333e-14 mol/s, Km(Dynorphin A (1-11)) 0.0001361 ± 1.35e-05 M, kcat 49.4 s^-1, concentration(unknown compound) 4e-10 M, concentration(Dynorphin A (1-11)) 3.6e-05 to 0.000294 M